Candidate Homo sapiens genes, from OCR of the figure and alias matching: ACOX1, FOXO1, FASN

Caption: The proposed model of the signaling pathway induced by the CSHE treatment. CSHE: hexane extract of Citrus sphaerocarpa; eWAT: epididymal white adipose tissue; pAKT: phosphorylated protein kinase B; pAMPK: phosphorylated adenosine monophosphate-activated protein kinase; pFoxO1: phosphorylated forkhead box protein O1; pACC: phosphorylated acetyl-CoA carboxylase; PPARα: peroxisome proliferator-activated receptor alpha; ACOX1: acyl-coenzyme A oxidase 1 and palmitoyl; FoxO1: forkhead box protein O1; FASN: fatty acid synthase; Acetyl-CoA: acetyl coenzyme A; Malonyl-CoA: Malonyl coenzyme A. The red and blue arrows indicate the up- and down-regulation of protein and lipid metabolism, respectively. The dotted arrows represent the model estimated from the results obtained in this study
Paper: The Hexane Extract of Citrus sphaerocarpa Ameliorates Visceral Adiposity by Regulating the PI3K/AKT/FoxO1 and AMPK/ACC Signaling Pathways in High-Fat-Diet-Induced Obese Mice. Liqing Zang, et al. Molecules. 2023 Dec;28(24). PMC10745821, F9
Pathway figure: Proposed model of the signaling pathway induced by the CSHE treatment
